allene-oxide cyclase
EC 5.3.99.6
Class: Isomerases > Intramolecular oxidoreductases > Other intramolecular oxidoreductases
Systematic name: (9Z)-(13S)-12,13-epoxyoctadeca-9,11,15-trienoate isomerase (cyclizing)

Reaction:
- (9Z)-(13S)-12,13-epoxyoctadeca-9,11,15-trienoate = (15Z)-12-oxophyto-10,15-dienoate

Reactions in KEGG:
- (9Z,15Z)-(13S)-12,13-Epoxyoctadeca-9,11,15-trienoic acid <=> (9S,13S,15Z)-12-Oxophyto-10,15-dienoate (R03402)

Substrates:
- (9Z)-(13S)-12,13-epoxyoctadeca-9,11,15-trienoate

Products:
- (15Z)-12-oxophyto-10,15-dienoate

Pathways:
- alpha-Linolenic acid metabolism (map00592)
- Metabolic pathways (map01100)
- Biosynthesis of secondary metabolites (map01110)

Comment:
- Allene oxides formed by the action of EC 4.2.1.92 hydroperoxide dehydratase, are converted into cyclopentenone derivatives.

Orthologs:
- allene oxide cyclase (AOC, K10525): Arabidopsis AOC4, AOC1, AOC2, AOC3

History:
- EC 5.3.99.6 created 1992

References:
- Hamberg M. Biosynthesis of 12-oxo-10,15(Z)-phytodienoic acid: identification of an allene oxide cyclase. Biochem Biophys Res Commun 156:543-50 (1988) PMID:3178850
